vanadium nitrogenase delta subunit
KEGG ortholog K22898
Symbol: vnfG
EC: 1.18.6.2

## Reactions catalysed
* 12 Reduced ferredoxin + 12 H+ + Nitrogen + 40 ATP + 40 H2O <=> 12 Oxidized ferredoxin + 3 Hydrogen + 2 Ammonia + 40 ADP + 40 Orthophosphate (R12084)

## Pathways
* Nitrogen metabolism (map00910)
* Metabolic pathways (map01100)
* Nitrogen cycle (map01310)

## Modules
* Nitrogen fixation, nitrogen => ammonia (M00175)
* Nitrogen cycle (M01069)

## Functional classification
* Enzymes > 1. Oxidoreductases > 1.18  Acting on iron-sulfur proteins as donors > 1.18.6  With dinitrogen as acceptor > 1.18.6.2  vanadium-dependent nitrogenase

## References
* Joerger RD et al. Nucleotide sequences and mutational analysis of the structural genes for nitrogenase 2 of Azotobacter vinelandii. J Bacteriol 172:3400-8 (1990) PMID:2345152
